Text mining of the figure suggests these Homo sapiens genes: VIT, CADM1

Caption: Concept model of micronutrients administration in support to DNA methylation (blue pathway) and antioxidant defences (grey pathway). Micronutrients: small amounts of folates, vitamins B2, B3 and B12 and zinc are needed daily to feed the carbon cycle and the methylations (SAMe). The same applies to vitamin B6, zinc and cysteine to feed glutathione (GSH) synthesis. Cross activation: SAMe acts on the enzyme CBS to increase GSH synthesis. Reducing power from GSH synthesis in turn activates the carbon cycle. Homeostatic effects: DNA methylation and antioxidant defences synergize in keeping a healthy DNA status.
Paper: Micronutrients in Support to The Carbon Cycle Activate Antioxidant Defences and Reduce Sperm DNA Damage in Infertile Men Attending Assisted Reproductive Technology Programs: Clinical Trial Study. Farzaneh Bassiri, et al. Int J Fertil Steril. 2020 Apr-Jun;14(1):57-62. PMC7139231, Fig 1
Pathway figure: Concept model of micronutrients administration in support to DNA methylation (blue pathway) and antioxidant defences (grey pathway)
